Type: protein
Organism: Homo sapiens

Targets:
1. [this protein] up-regulates the activity of GRIPAP1 by binding. PMID 10896157
2. [this protein] up-regulates the activity of KIF5C by binding. PMID 31757889
3. [this protein] up-regulates MEF2C by binding. PMID 11062529

Regulator: GRIP1
Identifier: Q9Y3R0
Protein name: Glutamate receptor-interacting protein 1